Organism: Petunia hybrida (Petunia)

Member: Caffeoyl-CoA O-methyltransferase 1, gene CCOAOMT1, UniProt A0A0S2UWC9, EC 2.1.1.104, 2.1.1.-
  (E)-caffeoyl-CoA + S-adenosyl-L-methionine => (E)-feruloyl-CoA + S-adenosyl-L-homocysteine + H(+) [RHEA:16925] PMID:26620524
  (E)-5-hydroxyferuloyl-CoA + S-adenosyl-L-methionine => (E)-sinapoyl-CoA + S-adenosyl-L-homocysteine + H(+) [RHEA:64860] PMID:26620524
  Cofactors: a divalent metal cation
  Location: Cytoplasm, cytosol
  Evidence for the pathway: experimental (PMID:26620524)
Member: Caffeoyl-CoA O-methyltransferase 2, gene CCOAOMT2, UniProt A0A0S2UWT1, EC 2.1.1.104, 2.1.1.-
  (E)-caffeoyl-CoA + S-adenosyl-L-methionine => (E)-feruloyl-CoA + S-adenosyl-L-homocysteine + H(+) [RHEA:16925] PMID:26620524
  (E)-5-hydroxyferuloyl-CoA + S-adenosyl-L-methionine => (E)-sinapoyl-CoA + S-adenosyl-L-homocysteine + H(+) [RHEA:64860] PMID:26620524
  Cofactors: a divalent metal cation
  Location: Cytoplasm, cytosol
  Function: Involved in the production of floral volatile phenylpropanoids in flowers of fragrant cultivars (e.g. cv. Mitchell and cv. V26) from cinnamic acid, a common precursor with the anthocyanin biosynthesis pathway involved in flower pigmentation (By similarity). Methylates caffeoyl-CoA to feruloyl-CoA, also able to methylate 5-hydroxyferuloyl-CoA (PubMed:26620524).
  Evidence for the pathway: by similarity
Member: Caffeoyl-CoA O-methyltransferase 3, gene CCOAOMT3, UniProt A0A0S2UWA5, EC 2.1.1.104, 2.1.1.-
  (E)-caffeoyl-CoA + S-adenosyl-L-methionine => (E)-feruloyl-CoA + S-adenosyl-L-homocysteine + H(+) [RHEA:16925] PMID:26620524
  (E)-5-hydroxyferuloyl-CoA + S-adenosyl-L-methionine => (E)-sinapoyl-CoA + S-adenosyl-L-homocysteine + H(+) [RHEA:64860] PMID:26620524
  Cofactors: a divalent metal cation
  Location: Cytoplasm, cytosol
  Function: Involved in the production of floral volatile phenylpropanoids in flowers of fragrant cultivars (e.g. cv. Mitchell and cv. V26) from cinnamic acid, a common precursor with the anthocyanin biosynthesis pathway involved in flower pigmentation (By similarity). Methylates caffeoyl-CoA to feruloyl-CoA, also able to methylate 5-hydroxyferuloyl-CoA (PubMed:26620524).
  Evidence for the pathway: by similarity
Member: Cinnamoyl-CoA reductase 1, gene CCR1, UniProt A0A059TC02, EC 1.2.1.44
  (E)-feruloyl-CoA + NADPH + H(+) => (E)-coniferaldehyde + NADP(+) + CoA [RHEA:64648] PMID:24985707, PMID:25217505
  (E)-4-coumaroyl-CoA + NADPH + H(+) => (E)-4-coumaraldehyde + NADP(+) + CoA [RHEA:64652] PMID:24985707, PMID:25217505
  (E)-sinapoyl-CoA + NADPH + H(+) => (E)-sinapaldehyde + NADP(+) + CoA [RHEA:64656] PMID:24985707, PMID:25217505
  (E)-cinnamoyl-CoA + NADPH + H(+) => (E)-cinnamaldehyde + NADP(+) + CoA [RHEA:10620]
  Regulation: Inhibited by sodium iodide-mediated oxidation.
  Location: Cytoplasm
  Evidence for the pathway: experimental (PMID:24985707, PMID:25217505)
Member: Coniferyl alcohol acyltransferase, gene CFAT, UniProt A1XWY7, EC 2.3.1.-, 2.3.1.224
  (E)-coniferol + acetyl-CoA => (E)-coniferyl acetate + CoA [RHEA:64616] PMID:17241449
  (E)-cinnamyl alcohol + acetyl-CoA => (E)-cinnamyl acetate + CoA [RHEA:36151] PMID:17241449
  (2E)-geraniol + acetyl-CoA => (2E)-geranyl acetate + CoA [RHEA:64624] PMID:17241449
  octan-1-ol + acetyl-CoA => octyl acetate + CoA [RHEA:64628] PMID:17241449
  (E)-sinapyl alcohol + acetyl-CoA => (E)-sinapoyl actetate + CoA [RHEA:64620] PMID:17241449
  Function: Acyltransferase involved in the biosynthesis of the floral volatile isoeugenol, and which promotes the formation of phenylacetaldehyde, phenylethyl alcohol, phenyl-ethyl acetate, phenylethyl benzoate and benzyl acetate (PubMed:17241449). Catalyzes the acetylation of coniferyl alcohol to produce coniferyl acetate (PubMed:17241449). Also active toward 1-octanol, cinnamyl alcohol, geraniol and sinapyl alcohol (PubMed:17241449).
  Evidence for the pathway: experimental (PMID:17241449)
Member: Eugenol synthase 1, gene EGS1, UniProt B2WSN1, EC 1.1.1.318
  a coniferyl ester + NADPH => eugenol + a carboxylate + NADP(+) [RHEA:32655] PMID:18208524
  (E)-coniferyl acetate + NADPH => eugenol + acetate + NADP(+) [RHEA:24690] PMID:18208524
  Function: Involved in the biosynthesis of the floral volatile eugenol (PubMed:18208524). Catalyzes the synthesis of the phenylpropene eugenol from coniferyl acetate (PubMed:18208524). Phenylpropenes are produced by plants as defense compounds with antimicrobial and antianimal properties, or as floral attractants of pollinators (PubMed:18208524).
  Evidence for the pathway: experimental (PMID:18208524)
Member: Isoeugenol synthase 1, gene IGS1, UniProt Q15GI3, EC 1.1.1.319
  (E)-coniferyl acetate + NADPH => (E)-isoeugenol + acetate + NADP(+) [RHEA:24694] PMID:16782809, PMID:17241449
  Regulation: Inhibited by zinc and copper ions (PubMed:16782809). Repressed by 4-bromo-cinnamyl acetate (PubMed:16782809).
  Function: Involved in the biosynthesis of the floral volatile isoeugenol (PubMed:16782809, PubMed:17241449, PubMed:19222805). Catalyzes the synthesis of the phenylpropene isoeugenol from coniferyl acetate (PubMed:16782809, PubMed:17241449, PubMed:19222805). Phenylpropenes are the primary constituents of various essential plant oils (PubMed:16782809). They are produced as antimicrobial and antianimal compounds, or as floral attractants of pollinators (PubMed:16782809). Isoeugenol is a characteristic aromatic constituent of spices and a floral volatile compound (PubMed:16782809).
  Evidence for the pathway: experimental (PMID:16782809)

Pathway: phenylpropanoid biosynthesis (aromatic compound metabolism) in Petunia hybrida (Petunia).
